ubiquitin specific peptidase 1
Class: enzyme
Family: C19: Ubiquitin-specific protease
Genes: human USP1; mouse Usp1; rat Usp1

Ligands:
- KSQ-4279 (allosteric modulator, inhibition; pIC50 7.7; human; PMID 39902599)
- KSQ-4279 (allosteric modulator, inhibition; pIC50 7.0-8.0; human)
- USP1 inhibitor 38-P2 (allosteric modulator, inhibition, selective; pIC50 8.4; human; PMID 39902599)
- ML323 (inhibitor, inhibition, selective; pIC50 7.1; human; PMID 25229643)
- SJB2-043 (inhibitor, inhibition; pIC50 6.3; human; PMID 24130053)
- TNG348 (inhibitor, inhibition; pIC50 7.0-7.5; human)
- compound 38a (inhibitor, inhibition; pIC50 8.5; human)
- compound 61 [PMID: 36221183] (inhibitor, inhibition; pIC50 5.9; human; PMID 36221183)